# SCN2B
Organism: Homo sapiens
Identifier: O60939
Protein name: Sodium channel regulatory subunit beta-2

Regulation collected from pathway and interaction resources:
MXRA5 (Matrix-remodeling-associated protein 5) acts on SCN2B [Cellinker, Wojtowicz2020; PMID 32822567]

Intercellular roles and location: adhesion, cell adhesion, cell surface, extracellular, intracellular, ion channel, plasma membrane, plasma membrane transmembrane, receptor, transmembrane, transmembrane predicted, transporter